Pathway figure: Targeting the B cell receptor signaling pathway in B lymphoid malignancies
Paper: Targeting the B cell receptor signaling pathway in B lymphoid malignancies. Maike Buchner, et al. Curr Opin Hematol. ;21(4):341-349. PMC4136419, F1
Candidate Homo sapiens genes, from OCR of the figure and alias matching: LYN, BTK, SYK, PLCG2, CARD11, BCL10, MALT1, MYC, CD19

Caption: After ligation of BCRs, Src kinases phosphorylate ITAMs, where SYK binds and is also activated by phosphorylation. SYK then passes the signal further downstream by phosphorylating SLP65, BTK, and PLCγ2. Furthermore, the PI3K and MAPK signaling pathways are activated. Finally, BCR receptor stimulation leads by sequential phosphorylation events to activation of MYC, NF-κB and NFAT.
